Ortholog: MFS transporter, DHA1 family, multidrug/chloramphenicol efflux transport protein
KEGG ortholog K08160
Symbol: mdfA, cmr

Genes in model organisms
  Escherichia coli K-12 MG1655: mdfA
